ModelSEED biochemistry: reactions without an EC number (Primary Database) (part 60 of 108)

21104 reactions.

H2O + 1-acyl-2-(9Z,12Z)-octadecadienoyl-sn-glycero-3-phosphoethanolamine <=> H+ + Linoleate + a 1-acyl-sn-glycero-3-phosphoethanolamine
  40639, rxn51219; Rhea 40639, 40640, 40641, 40642
H2O + 1-Acyl-2-linoleoyl-sn-glycero-3-phosphocholine <=> H+ + Linoleate + a 1-acyl-sn-glycero-3-phosphocholine
  40643, rxn51220; Rhea 40643, 40644, 40645, 40646
H2O + 1-acyl-2-(5Z,8Z,11Z,14Z)-eicosatetraenoyl-sn-glycero-3-phosphoethanolamine <=> H+ + Arachidonate + a 1-acyl-sn-glycero-3-phosphoethanolamine
  40647, rxn51221; Rhea 40647, 40648, 40649, 40650
H2O + 1-acyl-2-(5Z,8Z,11Z,14Z-eicosatetraenoyl)-sn-glycero-3-phosphocholine <=> H+ + Arachidonate + a 1-acyl-sn-glycero-3-phosphocholine
  40651, rxn51222; Rhea 40651, 40652, 40653, 40654
Hexadecanol + Palmitoylglycerone phosphate <=> H+ + Palmitate + 1-O-hexadecylglycerone 3-phosphate
  40659, rxn51223; Rhea 40659, 40660, 40661, 40662
L-Threonine <=> H2O + 2-aminobut-2-enoate
  40675, rxn51224; Rhea 40675, 40676, 40677, 40678
Palmitoylglycerone phosphate + (9Z)-octadecen-1-ol <=> H+ + Palmitate + 1-O-(9Z)-octadecenylglycerone 3-phosphate
  40679, rxn51225; Rhea 40679, 40680, 40681, 40682
Palmitoylglycerone phosphate + 1-Dodecanol <=> H+ + Palmitate + 1-O-dodecylglycerone 3-phosphate
  40683, rxn51226; Rhea 40683, 40684, 40685, 40686
Palmitoylglycerone phosphate + 1-tetradecanol <=> H+ + Palmitate + 1-O-tetradecylglycerone 3-phosphate
  40687, rxn51227; Rhea 40687, 40688, 40689, 40690
Palmitoylglycerone phosphate + 1-pentadecanol <=> H+ + Palmitate + 1-O-pentadecylglycerone 3-phosphate
  40691, rxn51228; Rhea 40691, 40692, 40693, 40694
Palmitoylglycerone phosphate + heptadecan-1-ol <=> H+ + Palmitate + 1-O-heptadecylglycerone 3-phosphate
  40695, rxn51229; Rhea 40695, 40696, 40697, 40698
Palmitoylglycerone phosphate + 1-octadecanol <=> H+ + Palmitate + 1-O-octadecylglycerone 3-phosphate
  40699, rxn51230; Rhea 40699, 40700, 40701, 40702
Palmitoylglycerone phosphate + (9Z,12Z)-octadecadien-1-ol <=> H+ + Palmitate + 1-O-(9Z,12Z)-octadecadienylglycerone 3-phosphate
  40703, rxn51231; Rhea 40703, 40704, 40705, 40706
Palmitoylglycerone phosphate + (9Z,12Z,15Z)-octadecatrien-1-ol <=> H+ + Palmitate + 1-O-(9Z,12Z,15Z)-octadecatrienylglycerone 3-phosphate
  40707, rxn51232; Rhea 40707, 40708, 40709, 40710
Hexadecanol + Stearoylglycerone phosphate <=> H+ + ocdca + 1-O-hexadecylglycerone 3-phosphate
  40711, rxn51233; dG'0 -5.6 +/- 0.6 kcal/mol (eQuilibrator); Rhea 40711, 40712, 40713, 40714
Glycerone-phosphate + Palmitoyl-CoA <=> CoA + Palmitoylglycerone phosphate
  40715, rxn51234; dG'0 -0.2 +/- 0.6 kcal/mol (eQuilibrator); Rhea 40715, 40716, 40717, 40718
GSH + CPD-20938 + apo-[alkylcobalamin reductase] <=> H+ + R-S-Glutathione + cob(I)alamin-[alkylcobalamin reductase]
  40719, rxn51235; Rhea 40719, 40720, 40721, 40722; not balanced as written (CPDFORMERROR)
H2O + (9E)-octadec-9-enoyl-CoA => CoA + H+ + Elaidinsaure
  40723, rxn51236; dG'0 -6.7 +/- 1.5 kcal/mol (dGPredictor); Rhea 40723, 40724, 40725, 40726
Carboxylic acid + Palmitoylglycerone phosphate <=> H+ + Palmitate + Acylglycerone phosphate
  40727, rxn51237; Rhea 40727, 40728, 40729, 40730
2 H2O + 20(S)-ginsenoside Rg3 => 2 D-Glucose + (20S)-protopanaxadiol
  40731, rxn51238; Rhea 40731, 40732, 40733, 40734
2 H2O + ginsenoside Rd => 2 D-Glucose + (20S)-ginsenoside C-K
  40743, rxn51239; Rhea 40743, 40744, 40745, 40746
O2 + 2-Oxoglutarate + L-Lysine => CO2 + Succinate + (3S)-3-hydroxy-L-lysine
  40747, rxn51240; Rhea 40747, 40748, 40749, 40750
Oleate + Palmitoylglycerone phosphate <=> Palmitate + Oleoylglycerone phosphate
  40751, rxn51241; Rhea 40751, 40752, 40753, 40754
Palmitoylglycerone phosphate + Linoleate <=> Palmitate + 1-(9Z,12Z)-octadecadienoylglycerone 3-phosphate
  40755, rxn51242; Rhea 40755, 40756, 40757, 40758
Arachidonate + Palmitoylglycerone phosphate <=> Palmitate + 1-(5Z,8Z,11Z,14Z-eicosatetraenoyl)-glycerone 3-phosphate
  40759, rxn51243; Rhea 40759, 40760, 40761, 40762
H2O + (20S)-ginsenoside Re <=> L-Rhamnose + Sanchinoside C1
  40763, rxn51244; dG'0 -2.3 +/- 0.5 kcal/mol (eQuilibrator); Rhea 40763, 40764, 40765, 40766
H2O + (20S)-ginsenoside R1 <=> Xylose + Sanchinoside C1
  40767, rxn51245; Rhea 40767, 40768, 40769, 40770
H2O + Sanchinoside C1 => D-Glucose + (20S)-ginsenoside F1
  40771, rxn51246; dG'0 -3.2 +/- 0.4 kcal/mol (eQuilibrator); Rhea 40771, 40772, 40773, 40774
NH3 + L-Phenylglycine => 2 H2O + H+ + 2-amino-2-phenylacetonitrile
  40775, rxn51247; Rhea 40775, 40776, 40777, 40778
NH3 + L-Norvaline => 2 H2O + H+ + 2-aminopentanenitrile
  40779, rxn51248; Rhea 40779, 40780, 40781, 40782
H2O + cerotoyl-CoA => CoA + H+ + hexacosanoate
  40791, rxn51249; dG'0 -6.7 +/- 1.5 kcal/mol (dGPredictor); Rhea 40791, 40792, 40793, 40794
H2O + Isobutyryl-CoA => CoA + H+ + Isobutyrate
  40799, rxn51250; dG'0 -7.0 +/- 0.4 kcal/mol (eQuilibrator); MetaCyc RXN-21793; Rhea 40799, 40800, 40801, 40802
H2O + NADP + 3,6-anhydro-alpha-L-galactopyranose <=> NADPH + 2 H+ + 3,6-anhydro-L-galactonate
  40803, rxn51251; Rhea 40803, 40804, 40805, 40806
H2O + 1-Oleoylglycerophosphocholine => H+ + Glycerophosphocholine + Oleate
  40807, rxn51252; dG'0 -5.7 +/- 0.6 kcal/mol (eQuilibrator); Rhea 40807, 40808, 40809, 40810
H2O + 1-16:0-2-18:2-phosphatidylcholine => H+ + Linoleate + 1-Palmitoylglycerophosphocholine
  40811, rxn51253; dG'0 -5.4 +/- 0.7 kcal/mol (eQuilibrator); Rhea 40811, 40812, 40813, 40814
H2O + 1-16:0-2-18:2-phosphatidylethanolamine => H+ + Linoleate + 1-16:0-lysoPE
  40815, rxn51254; dG'0 -5.4 +/- 0.7 kcal/mol (eQuilibrator); Rhea 40815, 40816, 40817, 40818
H2O + 1-18:0-2-18:1-phosphatidylcholine => H+ + Oleate + 1-18:0-lysoPC
  40819, rxn51255; dG'0 -6.7 +/- 0.6 kcal/mol (eQuilibrator); Rhea 40819, 40820, 40821, 40822
H2O + 1-18:0-2-18:1-phosphatidylcholine => H+ + ocdca + 2-(9Z-octadecenoyl)-sn-glycero-3-phosphocholine
  40823, rxn51256; dG'0 -5.7 +/- 0.6 kcal/mol (eQuilibrator); Rhea 40823, 40824, 40825, 40826
H2O + 2-(5Z,8Z,11Z,14Z)-eicosatetraenoyl-sn-glycero-3-phosphocholine => H+ + Arachidonate + Glycerophosphocholine
  40827, rxn51257; dG'0 -6.5 +/- 0.7 kcal/mol (eQuilibrator); Rhea 40827, 40828, 40829, 40830
H2O + 1-(5Z,8Z,11Z,14Z-eicosatetraenoyl)-sn-glycero-3-phosphocholine => H+ + Arachidonate + Glycerophosphocholine
  40831, rxn51258; dG'0 -5.5 +/- 0.7 kcal/mol (eQuilibrator); Rhea 40831, 40832, 40833, 40834
2 H2O + 1,2-(9Z-octadecenoyl)-sn-glycero-3-phosphocholine => 2 H+ + Glycerophosphocholine + 2 Oleate
  40835, rxn51259; Rhea 40835, 40836, 40837, 40838
FADH2 + 2-trans-nonenoyl-CoA => FAD + Nonanoyl-CoA
  40839, rxn51260; Rhea 40839, 40840, 40841, 40842
FADH2 + (2E)-arachidoenoyl-CoA => FAD + Icosanoyl-CoA
  40847, rxn51261; Rhea 40847, 40848, 40849, 40850
FADH2 + (2E)-pentadecenoyl-CoA => FAD + pentadecanoyl-CoA
  40851, rxn51262; Rhea 40851, 40852, 40853, 40854
FADH2 + (3E)-undec-2-enoyl-CoA => FAD + undecanoyl-CoA
  40855, rxn51263; Rhea 40855, 40856, 40857, 40858
FADH2 + (2E,9Z)-hexadecenoyl-CoA => FAD + 16:1-delta9-CoA
  40859, rxn51264; Rhea 40859, 40860, 40861, 40862
FADH2 + trans-2-heptadecenoyl-CoA => FAD + heptadecanoyl-CoA
  40863, rxn51265; Rhea 40863, 40864, 40865, 40866
FADH2 + (2E,9E)-octadecadienoyl-CoA => FAD + (9E)-octadec-9-enoyl-CoA
  40867, rxn51266; Rhea 40867, 40868, 40869, 40870
FADH2 + (2E,9Z)-octadecenoyl-CoA => FAD + Oleoyl-CoA
  40871, rxn51267; Rhea 40871, 40872, 40873, 40874
FADH2 + (2E,9Z,12Z)-octadecatrienoyl-CoA => FAD + Linoleoyl-CoA
  40875, rxn51268; Rhea 40875, 40876, 40877, 40878
2 1-Palmitoylglycerophosphocholine <=> Glycerophosphocholine + 1,2-dihexadecanoyl-sn-glycero-3-phosphocholine
  40879, rxn51269; dG'0 1.0 +/- 0.1 kcal/mol (eQuilibrator); Rhea 40879, 40880, 40881, 40882
FADH2 + (2E,4Z,7Z,10Z,13Z,16Z,19Z)-docosaheptaenoyl-CoA => FAD + (4Z,7Z,10Z,13Z,16Z,19Z)-Docosahexaenoyl-CoA
  40883, rxn51270; Rhea 40883, 40884, 40885, 40886
H2O + 1-18:0-lysoPC => H+ + Glycerophosphocholine + ocdca
  40887, rxn51271; dG'0 -5.7 +/- 0.6 kcal/mol (eQuilibrator); Rhea 40887, 40888, 40889, 40890
H2O + 1-16:0-lysoPE => H+ + Palmitate + Glycerophosphoethanolamine
  40891, rxn51272; Rhea 40891, 40892, 40893, 40894
1-Palmitoylglycerophosphocholine + 1-16:0-lysoPE <=> Glycerophosphocholine + 1,2-dipalmitoyl-phosphatidyl-ethanolamine
  40899, rxn51273; dG'0 1.0 +/- 0.1 kcal/mol (eQuilibrator); Rhea 40899, 40900, 40901, 40902
H2O + 2-hexadecanoyl-sn-glycero-3-phosphocholine => H+ + Palmitate + Glycerophosphocholine
  40903, rxn51274; Rhea 40903, 40904, 40905, 40906
2 2-hexadecanoyl-sn-glycero-3-phosphocholine <=> Glycerophosphocholine + 1,2-dihexadecanoyl-sn-glycero-3-phosphocholine
  40907, rxn51275; dG'0 -1.0 +/- 0.1 kcal/mol (eQuilibrator); Rhea 40907, 40908, 40909, 40910
H2O + 1-Hexadecanoyl-2-(9Z-octadecenoyl)-sn-glycero-3-phosphoethanolamine => H+ + Oleate + 1-16:0-lysoPE
  40911, rxn51276; dG'0 -6.7 +/- 0.6 kcal/mol (eQuilibrator); Rhea 40911, 40912, 40913, 40914
H2O + 1-O-hexadecyl-2-(9Z)-octadecenoyl-sn-glycero-3-phosphocholine => H+ + Oleate + 1-O-hexadecyl-sn-glycero-3-phosphocholine
  40915, rxn51277; dG'0 -6.7 +/- 0.6 kcal/mol (eQuilibrator); Rhea 40915, 40916, 40917, 40918
H2O + 1-hexadecanoyl-2-(9Z-octadecenoyl)-sn-glycero-3-phospho-(1'-sn-glycerol) => H+ + Oleate + 1-acyl-sn-glycero-3-phosphoglycerol (n-C16:0)
  40919, rxn51278; dG'0 -6.7 +/- 0.6 kcal/mol (eQuilibrator); Rhea 40919, 40920, 40921, 40922
H2O + 1,2-(9Z-octadecenoyl)-sn-glycero-3-phosphocholine => H+ + Oleate + 1-Oleoylglycerophosphocholine
  40923, rxn51279; dG'0 -6.7 +/- 0.6 kcal/mol (eQuilibrator); Rhea 40923, 40924, 40925, 40926
H2O + 1-octadecanoyl-2-(9Z,12Z)-octadecadienoyl-sn-glycerol => H+ + Linoleate + 1-monostearin
  40927, rxn51280; dG'0 -5.4 +/- 0.7 kcal/mol (eQuilibrator); Rhea 40927, 40928, 40929, 40930
O2 + 2-Oxoglutarate + Ornithine => CO2 + Succinate + (3S)-3-hydroxy-L-ornithine
  40931, rxn51281; Rhea 40931, 40932, 40933, 40934
Hexadecanol + Acylglycerone phosphate <=> Carboxylic acid + 1-O-hexadecylglycerone 3-phosphate
  40935, rxn51282; Rhea 40935, 40936, 40937, 40938
NADPH + H+ + 1-O-hexadecylglycerone 3-phosphate <=> NADP + 1-O-hexadecyl-sn-glycero-3-phosphate
  40939, rxn51283; dG'0 -6.4 +/- 0.3 kcal/mol (eQuilibrator); Rhea 40939, 40940, 40941, 40942
H2O + 1-hexadecanoyl-2-(9Z-octadecenoyl)-sn-glycero-3-phosphate => H+ + Palmitate + 2-(9Z-octadecenoyl)-sn-glycero-3-phosphate
  40943, rxn51284; Rhea 40943, 40944, 40945, 40946
2 2-(5Z,8Z,11Z,14Z)-eicosatetraenoyl-sn-glycero-3-phosphocholine <=> Glycerophosphocholine + 1,2-di-(5Z,8Z,11Z,14Z-eicosatetraenoyl)-sn-glycero-3-phosphocholine
  40959, rxn51285; dG'0 -1.0 +/- 0.1 kcal/mol (eQuilibrator); Rhea 40959, 40960, 40961, 40962
H2O + 1,2-di-(9Z-octadecenoyl)-glycerol => H+ + Oleate + 1-(9Z-octadecenoyl)-glycerol
  40967, rxn51286; dG'0 -6.7 +/- 0.6 kcal/mol (eQuilibrator); Rhea 40967, 40968, 40969, 40970
H2O + 1-16:0-2-18:2-phosphatidylcholine => H+ + Palmitate + 2-(9Z,12Z-octadecadienoyl)-sn-glycero-3-phosphocholine
  40971, rxn51287; Rhea 40971, 40972, 40973, 40974
2 H2O + 1,2-dihexadecanoyl-sn-glycero-3-phosphocholine => 2 H+ + 2 Palmitate + Glycerophosphocholine
  40975, rxn51288; Rhea 40975, 40976, 40977, 40978
H2O + 1,3-dihexadecanoyl-2-(9Z-octadecenoyl)glycerol => H+ + Palmitate + 1-hexadecanoyl-2-(9Z-octadecenoyl)glycerol
  40979, rxn51289; Rhea 40979, 40980, 40981, 40982
H2O + 1,3-dihexadecanoyl-2-(9Z-octadecenoyl)glycerol => H+ + Oleate + 1,3-dihexadecanoylglycerol
  40983, rxn51290; dG'0 -6.7 +/- 0.6 kcal/mol (eQuilibrator); Rhea 40983, 40984, 40985, 40986
H2O + 4-Coumaroyl-CoA <=> 3-hydroxy-3-(4-hydroxyphenyl)propanoyl-CoA
  40991, rxn51291; dG'0 -0.5 +/- 0.4 kcal/mol (eQuilibrator); Rhea 40991, 40992, 40993, 40994
3-hydroxy-3-(4-hydroxyphenyl)propanoyl-CoA <=> Acetyl-CoA + p-Hydroxybenzaldehyde
  40995, rxn51292; dG'0 0.3 +/- 0.3 kcal/mol (eQuilibrator); Rhea 40995, 40996, 40997, 40998
H2O + 1-14:0-2-lysophosphatidylcholine => H+ + Phosphocholine + 1-monomyristin
  40999, rxn51293; Rhea 40999, 41000, 41001, 41002
H2O + 1-(5Z,8Z,11Z,14Z-eicosatetraenoyl)-sn-glycero-3-phosphocholine => H+ + Phosphocholine + 1-(5Z,8Z,11Z,14Z-eicosatetraenoyl)-sn-glycerol
  41003, rxn51294; Rhea 41003, 41004, 41005, 41006
Sesamin + (6S)-5,6,7,8-tetrahydrofolyl-(gamma-L-Glu)(n) <=> (+)-demethylpiperitol + (6R)-5,10-methylenetetrahydrofolyl-(gamma-L-Glu)(n)
  41011, rxn51295; Rhea 41011, 41012, 41013, 41014; not balanced as written (CPDFORMERROR)
Linoleoyl-CoA + 1-O-hexadecyl-2-acetyl-sn-glycerol <=> CoA + 1-O-hexadecyl-2-acetyl-3-(9Z,12Z)-octadecadienoyl-sn-glycerol
  41015, rxn51296; dG'0 -1.3 +/- 0.6 kcal/mol (eQuilibrator); Rhea 41015, 41016, 41017, 41018
Oleoyl-CoA + 1-O-hexadecyl-2-acetyl-sn-glycerol <=> CoA + 1-O-hexadecyl-2-acetyl-3-(9Z)-octadecenoyl-sn-glycerol
  41019, rxn51297; dG'0 -1.3 +/- 0.6 kcal/mol (eQuilibrator); Rhea 41019, 41020, 41021, 41022
strcoa + 1-O-hexadecyl-2-acetyl-sn-glycerol <=> CoA + 1-O-hexadecyl-2-acetyl-3-octadecanoyl-sn-glycerol
  41023, rxn51298; dG'0 -1.3 +/- 0.6 kcal/mol (eQuilibrator); Rhea 41023, 41024, 41025, 41026
Myristoyl-CoA + 1-O-hexadecyl-2-acetyl-sn-glycerol <=> CoA + 1-O-hexadecyl-2-acetyl-3-tetradecanoyl-sn-glycerol
  41027, rxn51299; dG'0 -1.3 +/- 0.6 kcal/mol (eQuilibrator); Rhea 41027, 41028, 41029, 41030
Decanoyl-CoA + 1-O-hexadecyl-2-acetyl-sn-glycerol <=> CoA + 1-O-hexadecyl-2-acetyl-3-decanoyl-sn-glycerol
  41031, rxn51300; dG'0 -1.3 +/- 0.6 kcal/mol (eQuilibrator); Rhea 41031, 41032, 41033, 41034
Palmitoyl-CoA + 1-O-hexadecyl-2-acetyl-sn-glycerol <=> CoA + 1-O-hexadecyl-2-acetyl-3-hexadecanoyl-sn-glycerol
  41035, rxn51301; dG'0 -0.7 +/- 0.6 kcal/mol (eQuilibrator); Rhea 41035, 41036, 41037, 41038
Lauroyl-CoA + 1-O-hexadecyl-2-acetyl-sn-glycerol <=> CoA + 1-O-hexadecyl-2-acetyl-3-dodecanoyl-sn-glycerol
  41039, rxn51302; dG'0 -1.3 +/- 0.6 kcal/mol (eQuilibrator); Rhea 41039, 41040, 41041, 41042
Octanoyl-CoA + 1-O-hexadecyl-2-acetyl-sn-glycerol <=> CoA + 1-O-hexadecyl-2-acetyl-3-octanoyl-sn-glycerol
  41043, rxn51303; dG'0 -1.3 +/- 0.6 kcal/mol (eQuilibrator); Rhea 41043, 41044, 41045, 41046
Linoleoyl-CoA + 1,2-diolein <=> CoA + 1,2-di-(9Z-octadecenoyl)-3-(9Z,12Z-octadecadienoyl)-sn-glycerol
  41047, rxn51304; dG'0 -1.3 +/- 0.6 kcal/mol (eQuilibrator); Rhea 41047, 41048, 41049, 41050
Myristoyl-CoA + 1,2-diolein <=> CoA + 1,2-di-(9Z)-octadecenoyl-3-tetradecanoyl-sn-glycerol
  41051, rxn51305; dG'0 -1.3 +/- 0.6 kcal/mol (eQuilibrator); Rhea 41051, 41052, 41053, 41054
Lauroyl-CoA + 1,2-diolein <=> CoA + 1,2-di-(9Z)-octadecenoyl-3-dodecanoyl-sn-glycerol
  41055, rxn51306; dG'0 -1.3 +/- 0.6 kcal/mol (eQuilibrator); Rhea 41055, 41056, 41057, 41058
strcoa + 1,2-diolein <=> CoA + 1,2-di-(9Z)-octadecenoyl-3-octadecanoyl-sn-glycerol
  41059, rxn51307; dG'0 -1.3 +/- 0.6 kcal/mol (eQuilibrator); Rhea 41059, 41060, 41061, 41062
H2O + 1-hexadecanoyl-2-(4Z,7Z,10Z,13Z,16Z,19Z-docosahexaenoyl)-sn-glycero-3-phosphocholine => H+ + Palmitate + 2-(4Z,7Z,10Z,13Z,16Z,19Z-docosahexaenoyl)-sn-glycero-3-phosphocholine
  41063, rxn51308; Rhea 41063, 41064, 41065, 41066
H2O + 1-O-hexadecyl-2-(5Z,8Z,11Z,14Z)-eicosatetraenoyl-sn-glycero-3-phosphocholine => H+ + Arachidonate + 1-O-hexadecyl-sn-glycero-3-phosphocholine
  41067, rxn51309; dG'0 -6.5 +/- 0.7 kcal/mol (eQuilibrator); Rhea 41067, 41068, 41069, 41070
H2O + 1-(5Z,8Z,11Z,14Z-eicosatetraenoyl)-2-hexadecanoyl-sn-glycero-3-phosphocholine => H+ + Palmitate + 1-(5Z,8Z,11Z,14Z-eicosatetraenoyl)-sn-glycero-3-phosphocholine
  41071, rxn51310; Rhea 41071, 41072, 41073, 41074
H2O + 1,2-di-(5Z,8Z,11Z,14Z-eicosatetraenoyl)-sn-glycero-3-phosphocholine => H+ + Arachidonate + 1-(5Z,8Z,11Z,14Z-eicosatetraenoyl)-sn-glycero-3-phosphocholine
  41075, rxn51311; dG'0 -6.5 +/- 0.7 kcal/mol (eQuilibrator); Rhea 41075, 41076, 41077, 41078
ATP + 1-Oleylglycerol <=> ADP + H+ + 1-Acyl-sn-glycerol 3-phosphate
  41079, rxn51312; dG'0 -2.6 +/- 0.4 kcal/mol (eQuilibrator); Rhea 41079, 41080, 41081, 41082
H2O + 1-18:0-2-18:2-phosphatidylcholine => H+ + Linoleate + 1-18:0-lysoPC
  41083, rxn51313; dG'0 -5.4 +/- 0.7 kcal/mol (eQuilibrator); Rhea 41083, 41084, 41085, 41086
Glycerol + 1-18:0-2-18:3-phosphatidylcholine <=> 1-18:0-lysoPC + 1-(9Z,12Z,15Z-octadecatrienoyl)-glycerol
  41087, rxn51314; dG'0 0.0 +/- 0.6 kcal/mol (eQuilibrator); Rhea 41087, 41088, 41089, 41090
H2O + 1-Oleoylglycerophosphocholine => H+ + Phosphocholine + 1-Oleylglycerol
  41091, rxn51315; Rhea 41091, 41092, 41093, 41094
H2O + Sphingosyl-phosphocholine => H+ + Sphingoid + Phosphocholine
  41095, rxn51316; Rhea 41095, 41096, 41097, 41098
Glycerol + 1-octadecanoyl-2-(5Z,8Z,11Z,14Z-eicosatetraenoyl)-sn-glycero-3-phosphocholine <=> 1-Arachidonoylglycerol + 1-18:0-lysoPC
  41099, rxn51317; dG'0 0.0 +/- 0.6 kcal/mol (eQuilibrator); Rhea 41099, 41100, 41101, 41102
H2O + 1-hexadecanoyl-2-(9Z)-octadecenoyl-3-octadecanoyl-sn-glycerol => H+ + Oleate + 1-hexadecanoyl-3-octadecanoyl-sn-glycerol
  41103, rxn51318; dG'0 -6.7 +/- 0.6 kcal/mol (eQuilibrator); Rhea 41103, 41104, 41105, 41106
H2O + 1-hexadecanoyl-2-(9Z)-octadecenoyl-3-octadecanoyl-sn-glycerol => H+ + Palmitate + 2-(9Z-octadecenoyl)-3-octadecanoyl-sn-glycerol
  41107, rxn51319; Rhea 41107, 41108, 41109, 41110
H2O + 1-hexadecanoyl-2-(9Z)-octadecenoyl-3-octadecanoyl-sn-glycerol => H+ + ocdca + 1-Hexadecanoyl-2-(9Z-octadecenoyl)-sn-glycerol
  41111, rxn51320; dG'0 -5.7 +/- 0.6 kcal/mol (eQuilibrator); Rhea 41111, 41112, 41113, 41114
H2O + 1-Linoleoylglycerophosphocholine => H+ + Phosphocholine + 1-(9Z,12Z-octadecadienoyl)-sn-glycerol
  41115, rxn51321; Rhea 41115, 41116, 41117, 41118
H2O + 1-Palmitoylglycerophosphocholine => H+ + Phosphocholine + 1-hexadecanoyl-sn-glycerol
  41119, rxn51322; Rhea 41119, 41120, 41121, 41122
H2O + 1,2-di-(9Z-octadecenoyl)-sn-glycero-3-phospho-(1'-sn-glycerol) => H+ + Oleate + 1-(9Z-octadecenoyl)-sn-glycero-3-phospho-(1'-sn-glycerol)
  41123, rxn51323; dG'0 -6.7 +/- 0.6 kcal/mol (eQuilibrator); Rhea 41123, 41124, 41125, 41126
H2O + 1-dodecanoyl-sn-glycero-3-phosphocholine => H+ + Phosphocholine + 1-Dodecanoyl-sn-glycerol
  41127, rxn51324; Rhea 41127, 41128, 41129, 41130
H2O + 1-decanoyl-sn-glycero-3-phosphocholine => H+ + Choline + 1-decanoyl-sn-glycero-3-phosphate
  41131, rxn51325; Rhea 41131, 41132, 41133, 41134
H2O + 1-Linoleoylglycerophosphocholine => H+ + Choline + 1-(9Z,12Z)-octadecadienoyl-sn-glycero-3-phosphate
  41135, rxn51326; Rhea 41135, 41136, 41137, 41138
H2O + 1-(5Z,8Z,11Z,14Z-eicosatetraenoyl)-sn-glycero-3-phosphocholine => H+ + Choline + 1-(5Z,8Z,11Z,14Z-eicosatetraenoyl)-sn-glycero-3-phosphate
  41139, rxn51327; Rhea 41139, 41140, 41141, 41142
H2O + 1-O-hexadecyl-sn-glycero-3-phosphocholine => H+ + Choline + 1-O-hexadecyl-sn-glycero-3-phosphate
  41143, rxn51328; Rhea 41143, 41144, 41145, 41146
H2O + 1-Phosphatidyl-1D-myo-inositol 5-phosphate <=> Phosphate + L-1-phosphatidyl-inositols
  41147, rxn51329; Rhea 41147, 41148, 41149, 41150
H2O + 1-hexadecanoyl-2-[9-hydroperoxy-(10E-octadecenoyl)]-sn-glycero-3-phosphocholine <=> H+ + 1-Palmitoylglycerophosphocholine + 9-hydroperoxy-10E-octadecenoate
  41151, rxn51330; Rhea 41151, 41152, 41153, 41154
H2O + 1-hexadecanoyl-2-(10-hydroperoxy-8E-octadecenoyl)-sn-glycero-3-phosphocholine <=> H+ + 1-Palmitoylglycerophosphocholine + 10-hydroperoxy-8E-octadecenoate
  41155, rxn51331; Rhea 41155, 41156, 41157, 41158
H2O + 1-hexadecanoyl-2-glutaroyl-sn-glycero-3-phosphocholine => H+ + Glutarate + 1-Palmitoylglycerophosphocholine
  41159, rxn51332; dG'0 -7.1 +/- 0.6 kcal/mol (eQuilibrator); Rhea 41159, 41160, 41161, 41162
ATP + 1-O-hexadecyl-2-amino-sn-glycerol <=> ADP + H+ + 1-O-hexadecyl-2-desoxy-2-amino-sn-glycero-3-phosphate
  41163, rxn51333; dG'0 -1.8 +/- 0.4 kcal/mol (eQuilibrator); Rhea 41163, 41164, 41165, 41166
H2O + a 1-acyl-2-(9Z-octadecenoyl)-sn-glycero-3-phosphate <=> Carboxylic acid + 2-(9Z-octadecenoyl)-sn-glycero-3-phosphate
  41167, rxn51334; Rhea 41167, 41168, 41169, 41170
H2O + L-PHOSPHATIDATE <=> Carboxylic acid + 2-Acyl-sn-glycerol 3-phosphate
  41171, rxn51335; Rhea 41171, 41172, 41173, 41174
H+ + (CH3)2NH + Co(I)-[dimethylamine-specific corrinoid protein] <=> Methanamine + methyl-Co(III)-[dimethylamine-specific corrinoid protein]
  41175, rxn51336; Rhea 41175, 41176, 41177, 41178; not balanced as written (CPDFORMERROR)
H2O + 1-hexadecanoyl-2-(9-oxononanoyl)-sn-glycero-3-phosphocholine => H+ + 1-Palmitoylglycerophosphocholine + 9-Oxononanoic acid
  41179, rxn51337; dG'0 -6.7 +/- 0.6 kcal/mol (eQuilibrator); Rhea 41179, 41180, 41181, 41182
H2O + 1-O-octadecyl-2-acetyl-sn-glycero-3-phosphocholine => Acetate + H+ + 1-O-octadecyl-sn-glycero-3-phosphocholine
  41183, rxn51338; dG'0 -8.3 +/- 0.6 kcal/mol (eQuilibrator); Rhea 41183, 41184, 41185, 41186
H2O + 1-hexadecanoyl-2-(5Z,8Z,11Z,14Z-eicosatetraenoyl)-sn-glycero-3-phospho-L-serine => H+ + Palmitate + 2-(5Z,8Z,11Z,14Z)-eicosatetraenoyl-sn-glycero-3-phospho-L-serine
  41187, rxn51339; Rhea 41187, 41188, 41189, 41190
H2O + 1-hexadecanoyl-2-propionyl-sn-glycero-3-phosphocholine => H+ + Propionate + 1-Palmitoylglycerophosphocholine
  41191, rxn51340; dG'0 -9.2 +/- 0.8 kcal/mol (eQuilibrator); Rhea 41191, 41192, 41193, 41194
H2O + 1-hexadecanoyl-2-butanoyl-sn-glycero-3-phosphocholine => H+ + Butyrate + 1-Palmitoylglycerophosphocholine
  41195, rxn51341; Rhea 41195, 41196, 41197, 41198
H2O + 1-hexadecanoyl-2-pentanoyl-sn-glycero-3-phosphocholine => H+ + Valerate + 1-Palmitoylglycerophosphocholine
  41199, rxn51342; dG'0 -6.7 +/- 0.6 kcal/mol (eQuilibrator); Rhea 41199, 41200, 41201, 41202
H2O + 1-hexadecanoyl-2-acetyl-sn-glycero-3-phosphocholine => Acetate + H+ + 1-Palmitoylglycerophosphocholine
  41203, rxn51343; dG'0 -8.3 +/- 0.6 kcal/mol (eQuilibrator); Rhea 41203, 41204, 41205, 41206
H2O + 1-acyl-2-(9Z-octadecenoyl)-sn-glycero-3-phospho-L-serine <=> Carboxylic acid + 2-(9Z-octadecenoyl)-sn-glycero-3-phospho-L-serine
  41207, rxn51344; Rhea 41207, 41208, 41209, 41210
NADH + O2 + H+ + Indoleacetate => H2O + NAD + 2-indolinone-3-acetate
  41211, rxn51345; Rhea 41211, 41212, 41213, 41214
H2O + 1-octadecanoyl-2-(5Z,8Z,11Z,14Z-eicosatetraenoyl)-sn-glycero-3-phospho-(1D-myo-inositol) => H+ + Arachidonate + 1-18:0-2-lysophosphatidylinositol
  41215, rxn51346; dG'0 -6.5 +/- 0.7 kcal/mol (eQuilibrator); Rhea 41215, 41216, 41217, 41218
H2O + 1,2-diolein => H+ + Oleate + 1-Oleylglycerol
  41219, rxn51347; dG'0 -6.7 +/- 0.6 kcal/mol (eQuilibrator); Rhea 41219, 41220, 41221, 41222
H2O + 1-hexadecanoyl-2-(4Z,7Z,10Z,13Z,16Z,19Z-docosahexaenoyl)-sn-glycero-3-phosphocholine => H+ + 1-Palmitoylglycerophosphocholine + Docosahexaenoic acid
  41231, rxn51348; dG'0 -6.7 +/- 0.6 kcal/mol (eQuilibrator); Rhea 41231, 41232, 41233, 41234
O2 + N-acyl (9Z,12Z)-octadecadienoate octadecasphin-4E-enine <=> N-acyl (9R)-hydroperoxy-(10E,12Z)-octadecadienoate octadecasphing-4E-enine
  41239, rxn51349; Rhea 41239, 41240, 41241, 41242
N-acyl (9R)-hydroperoxy-(10E,12Z)-octadecadienoate octadecasphing-4E-enine <=> N-acyl-(9R,10R)-epoxy-(13R)-hydroxy-(11E)-octadecenoate (4E)-octadecasphin-4-enine
  41243, rxn51350; Rhea 41243, 41244, 41245, 41246
O2 + Arachidonate => 9R-hydroperoxy(5Z,7E,11Z,14Z)-eicosatetraenoate
  41247, rxn51351; Rhea 41247, 41248, 41249, 41250
5(S)-HPETE <=> 7R-hydroxy-5S,6S-epoxy-(8Z,11Z,14Z)-eicosatrienoate
  41251, rxn51352; Rhea 41251, 41252, 41253, 41254
H2O + 1-hexadecanoyl-2-(9Z-octadecenoyl)-sn-glycero-3-phosphate => Phosphate + 1-Hexadecanoyl-2-(9Z-octadecenoyl)-sn-glycerol
  41255, rxn51353; dG'0 -3.7 +/- 0.3 kcal/mol (eQuilibrator); Rhea 41255, 41256, 41257, 41258
NAD + prostaglandin A1 => NADH + H+ + 15-oxo-prostaglandin A1
  41263, rxn51354; dG'0 6.4 +/- 0.3 kcal/mol (eQuilibrator); Rhea 41263, 41264, 41265, 41266
H2O + N-(15Z-tetracosenoyl)-sphing-4-enine <=> Sphingoid + Nervonic acid
  41267, rxn51355; dG'0 -0.3 +/- 0.4 kcal/mol (eQuilibrator); Rhea 41267, 41268, 41269, 41270
H2O + 1-(5Z,8Z,11Z,14Z-eicosatetraenoyl)-2-O-hexadecyl-sn-glycero-3-phosphocholine => H+ + Arachidonate + 2-O-hexadecyl-sn-glycero-3-phosphocholine
  41271, rxn51356; dG'0 -5.5 +/- 0.7 kcal/mol (eQuilibrator); Rhea 41271, 41272, 41273, 41274
H2O + N-eicosanoyl-sphing-4-enine <=> Sphingoid + Arachidic acid
  41275, rxn51357; dG'0 -0.3 +/- 0.4 kcal/mol (eQuilibrator); Rhea 41275, 41276, 41277, 41278
H2O + N-octadecanoylsphing-4-enine <=> Sphingoid + ocdca
  41279, rxn51358; dG'0 -0.3 +/- 0.4 kcal/mol (eQuilibrator); Rhea 41279, 41280, 41281, 41282
H2O + N-tetracosanoyl-sphing-4-enine <=> Sphingoid + tetracosanoate
  41283, rxn51359; dG'0 -0.3 +/- 0.4 kcal/mol (eQuilibrator); Rhea 41283, 41284, 41285, 41286
H2O + N-(Tetradecanoyl)-sphing-4-enine <=> Sphingoid + Myristic acid
  41287, rxn51360; dG'0 -0.3 +/- 0.4 kcal/mol (eQuilibrator); Rhea 41287, 41288, 41289, 41290
H2O + N-dodecanoylsphing-4-enine <=> Sphingoid + ddca
  41291, rxn51361; dG'0 -0.3 +/- 0.4 kcal/mol (eQuilibrator); Rhea 41291, 41292, 41293, 41294
H2O + N-(hexanoyl)sphing-4-enine <=> Sphingoid + Hexanoate
  41295, rxn51362; dG'0 -0.3 +/- 0.4 kcal/mol (eQuilibrator); Rhea 41295, 41296, 41297, 41298
H2O + N-(9Z-octadecenoyl)-sphing-4-enine <=> Sphingoid + Oleate
  41299, rxn51363; dG'0 -0.3 +/- 0.4 kcal/mol (eQuilibrator); Rhea 41299, 41300, 41301, 41302
H2O + N-dodecanoyl-(4R)-hydroxysphinganine <=> ddca + Phytosphingosine
  41303, rxn51364; dG'0 -1.6 +/- 0.5 kcal/mol (eQuilibrator); Rhea 41303, 41304, 41305, 41306
H2O + 1-18:0-2-18:3-phosphatidylcholine => H+ + Linolenate + 1-18:0-lysoPC
  41307, rxn51365; dG'0 -6.7 +/- 0.6 kcal/mol (eQuilibrator); Rhea 41307, 41308, 41309, 41310
O2 + 1-O-methyl-(5Z,8Z,11Z,14Z)-eicosatetraenoate => 1-O-methyl (5Z,8Z,10E,12R,14Z)-hydroperoxyiecosatetraenoate
  41311, rxn51366; Rhea 41311, 41312, 41313, 41314
O2 + 1-O-methyl-(5Z,8Z,11Z,14Z)-eicosatetraenoate => 1-O-methyl-(12S)-hydroperoxy-(5Z,8Z,10E,14Z)-eicosatetraenoate
  41315, rxn51367; Rhea 41315, 41316, 41317, 41318
H2O + 1-O-(9Z)-octadecenoyl-2-O-acetyl-sn-glycero-3-phosphocholine => H+ + Oleate + 2-acetyl-sn-glycero-3-phosphocholine
  41320, rxn51368; dG'0 -5.7 +/- 0.6 kcal/mol (eQuilibrator); Rhea 41320, 41321, 41322, 41323
O2 + (5Z,8Z,11Z)-eicosatrienoate => (12S)-hydroperoxy-(5Z,8Z,10E)-eicosatrienoate
  41324, rxn51369; Rhea 41324, 41325, 41326, 41327
O2 + 8,11,14-Icosatrienoate => (12S)-hydroperoxy-(8Z,10E,14Z)-eicosatrienoate
  41328, rxn51370; Rhea 41328, 41329, 41330, 41331
O2 + Docosahexaenoic acid => (14S)-hydroperoxy-(4Z,7Z,10Z,12E,16Z,19Z)-docosahexaenoate
  41332, rxn51371; MetaCyc RXN-23009; Rhea 41332, 41333, 41334, 41335
O2 + Gamolenic acid => 10R-hydroperoxy-(6Z,8E,12Z)-octadecatrienoate
  41340, rxn51372; Rhea 41340, 41341, 41342, 41343
O2 + Eicosapentaenoic acid => (5Z,7Z,8Z,10E,14Z,17Z)-12-hydroperoxyeicosapentaenoate
  41344, rxn51373; Rhea 41344, 41345, 41346, 41347
H2O + 1-hexadecanoyl-2-(5Z,8Z,11Z,14Z-eicosatetraenoyl)-sn-glycero-3-phosphoethanolamine => H+ + Palmitate + 2-(5Z,8Z,11Z,14Z)-eicosatetraenoyl-sn-glycero-3-phosphoethanolamine
  41348, rxn51374; Rhea 41348, 41349, 41350, 41351
1-Palmitoylglycerophosphocholine + 1-Acylglycerophosphoinositol <=> Glycerophosphocholine + a 1-acyl-2-hexadecanoyl-sn-glycero-3-phospho-(1D-myo-inositol)
  41352, rxn51375; Rhea 41352, 41353, 41354, 41355
3 NADP + Bacterio-chlorophyll a <=> 3 NADPH + 3 H+ + geranylgeranyl-bacteriochlorophyllide a
  41356, rxn51376; Rhea 41356, 41357, 41358, 41359
1,2-dihexadecanoyl-sn-glycero-3-phosphocholine + 1,2-(9Z-octadecenoyl)-sn-glycero-3-phosphoethanolamine <=> H+ + hexadecanoyl-sn-glycero-3-phosphocholine + N-hexadecanoyl-1,2-di-(9Z-octadecenoyl)-sn-glycero-3-phosphoethanolamine
  41360, rxn51377; Rhea 41360, 41361, 41362, 41363; not balanced as written (MI:C:-16/H:-32/O:-1/R:2)
1,2-dihexadecanoyl-sn-glycero-3-phosphocholine + a 2-acyl-sn-glycero-3-phosphocholine <=> CPD-17523 + 2-hexadecanoyl-sn-glycero-3-phosphocholine
  41364, rxn51378; Rhea 41364, 41365, 41366, 41367
H2O + 1-O-tetradecyl-2-acetyl-sn-glycero-3-phosphocholine => Acetate + H+ + 1-O-tetradecyl-sn-glycero-3-phosphocholine
  41368, rxn51379; dG'0 -8.3 +/- 0.6 kcal/mol (eQuilibrator); Rhea 41368, 41369, 41370, 41371
H2O + 1-O-dodecyl-2-acetyl-sn-glycero-3-phosphocholine => Acetate + H+ + 1-O-dodecyl-sn-glycero-3-phosphocholine
  41372, rxn51380; dG'0 -8.3 +/- 0.6 kcal/mol (eQuilibrator); Rhea 41372, 41373, 41374, 41375
H2O + 1-O-decyl-2-acetyl-sn-glycero-3-phosphocholine => Acetate + H+ + 1-O-decyl-sn-glycero-3-phosphocholine
  41376, rxn51381; dG'0 -8.3 +/- 0.6 kcal/mol (eQuilibrator); Rhea 41376, 41377, 41378, 41379
H2O + 1,2-dihexadecanoyl-sn-glycero-3-phosphocholine <=> H+ + Palmitate + hexadecanoyl-sn-glycero-3-phosphocholine
  41384, rxn51382; Rhea 41384, 41385, 41386, 41387; not balanced as written (MI:C:-16/H:-32/O:-1/R:2)
H2O + 1-hexadecanoyl-2-nonadioyl-sn-glycero-3-phosphocholine => H+ + 1-Palmitoylglycerophosphocholine + Azelaic acid
  41388, rxn51383; dG'0 -7.1 +/- 0.6 kcal/mol (eQuilibrator); Rhea 41388, 41389, 41390, 41391
H2O + 2-(5Z,8Z,11Z,14Z)-eicosatetraenoyl-sn-glycero-3-phosphocholine => H+ + Choline + 2-(5Z,8Z,11Z,14Z-eicosatetraenoyl)-sn-glycero-3-phosphate
  41392, rxn51384; Rhea 41392, 41393, 41394, 41395
1-Alkenylglycerophosphoethanolamine + 1-O-hexadecyl-2-acetyl-sn-glycero-3-phosphocholine <=> 1-O-hexadecyl-sn-glycero-3-phosphocholine + 1-O-(1Z-alkenyl)-2-acetyl-sn-glycero-3-phosphoethanolamine
  41396, rxn51385; Rhea 41396, 41397, 41398, 41399
H2O + 1-hexanoyl-sn-glycero-3-phosphocholine => H+ + Choline + 1-hexanoyl-sn-glycero-3-phosphate
  41400, rxn51386; Rhea 41400, 41401, 41402, 41403
Sphingoid + 1-O-hexadecyl-2-acetyl-sn-glycero-3-phosphocholine <=> H+ + N-(acetyl)-sphing-4-enine + 1-O-hexadecyl-sn-glycero-3-phosphocholine
  41408, rxn51387; dG'0 -6.4 +/- 0.6 kcal/mol (eQuilibrator); Rhea 41408, 41409, 41410, 41411
H2O + 1,2-didecanoyl-sn-glycero-3-phosphocholine => H+ + Choline + 1,2-didecanoyl-sn-glycero-3-phosphate
  41412, rxn51388; Rhea 41412, 41413, 41414, 41415
H2O + 1,2-dioctanoyl-sn-glycero-3-phosphocholine => H+ + Choline + 1,2-dioctanoyl-sn-glycero-3-phosphate
  41416, rxn51389; Rhea 41416, 41417, 41418, 41419
Cholesterol + Oleoyl-CoA <=> CoA + Cholesteryl oleate
  41436, rxn51390; dG'0 0.2 +/- 0.6 kcal/mol (eQuilibrator); Rhea 41436, 41437, 41438, 41439
1-Hexadecanoyl-2-(9Z-octadecenoyl)-sn-glycero-3-phosphoethanolamine + an N-acylsphing-4-enine <=> Ceramide phosphoethanolamine + 1-Hexadecanoyl-2-(9Z-octadecenoyl)-sn-glycerol
  41456, rxn51391; Rhea 41456, 41457, 41458, 41459
Lecithin + an N-acylsphing-4-enine <=> Sphingomyelin + a 1,2-diacylglycerol
  41460, rxn51392; Rhea 41460, 41461, 41462, 41463
O2 + (+)-Sandaracopimaradiene + reduced [NADPH--hemoprotein reductase] <=> H2O + H+ + 3alpha-hydroxy-ent-sandaracopimardiene + oxidized [NADPH--hemoprotein reductase]
  41464, rxn51393; Rhea 41464, 41465, 41466, 41467; not balanced as written (CPDFORMERROR)
O2 + 3alpha-hydroxy-ent-sandaracopimardiene + reduced [NADPH--hemoprotein reductase] <=> H2O + H+ + oryzalexin E + oxidized [NADPH--hemoprotein reductase]
  41468, rxn51394; Rhea 41468, 41469, 41470, 41471; not balanced as written (CPDFORMERROR)
O2 + 3alpha-hydroxy-ent-sandaracopimardiene + reduced [NADPH--hemoprotein reductase] <=> H2O + H+ + oryzalexin D + oxidized [NADPH--hemoprotein reductase]
  41472, rxn51395; Rhea 41472, 41473, 41474, 41475; not balanced as written (CPDFORMERROR)
Zymosterol + an acyl-CoA <=> CoA + zymosterol ester
  41476, rxn51396; Rhea 41476, 41477, 41478, 41479
Episterol + an acyl-CoA <=> CoA + an episterol ester
  41480, rxn51397; Rhea 41480, 41481, 41482, 41483
L-Serine + 1-hexadecanoyl-2-(4Z,7Z,10Z,13Z,16Z,19Z-docosahexaenoyl)-sn-glycero-3-phosphoethanolamine <=> Aminoethanol + 1-hexadecanoyl-2-(4Z,7Z,10Z,13Z,16Z,19Z-docosahexaenoyl)-sn-glycero-3-phosphoserine
  41488, rxn51398; Rhea 41488, 41489, 41490, 41491
L-Serine + 1-octadecanoyl-2-(4Z,7Z,10Z,13Z,16Z,19Z-docosahexaenoyl)-sn-glycero-3-phosphoethanolamine <=> Aminoethanol + 1-octadecanoyl-2-(4Z,7Z,10Z,13Z,16Z,19Z-docosahexaenoyl)-sn-glycero-3-phosphoserine
  41492, rxn51399; Rhea 41492, 41493, 41494, 41495
L-Serine + 1-(1Z-octadecenyl)-2-(4Z,7Z,10Z,13Z,16Z,19Z-docosahexaenoyl)-sn-glycero-3-phosphoethanolamine <=> Aminoethanol + 1-(1Z-octadecenyl)-2-(4Z,7Z,10Z,13Z,16Z,19Z-docosahexaenoyl)-sn-glycero-3-phospho-L-serine
  41496, rxn51400; Rhea 41496, 41497, 41498, 41499
L-Serine + 1-octadecanoyl-2-(5Z,8Z,11Z,14Z)-eicosatetraenoyl-sn-glycero-3-phosphoethanolamine <=> Aminoethanol + 1-octadecanoyl-2-(5Z,8Z,11Z,14Z)-eicosatetraenoyl-sn-glycero-3-phosphoserine
  41500, rxn51401; Rhea 41500, 41501, 41502, 41503
NADH + O2 + Ornithine => H2O + NAD + N5-hydroxy-L-ornithine
  41512, rxn51402; Rhea 41512, 41513, 41514, 41515
O2 + Vitamin K1 + reduced [NADPH--hemoprotein reductase] <=> H2O + H+ + omega-hydroxyphylloquinone + oxidized [NADPH--hemoprotein reductase]
  41516, rxn51403; Rhea 41516, 41517, 41518, 41519; not balanced as written (CPDFORMERROR)
O2 + MK-4 + reduced [NADPH--hemoprotein reductase] <=> H2O + H+ + omega-hydroxymenaquinone-4 + oxidized [NADPH--hemoprotein reductase]
  41520, rxn51404; Rhea 41520, 41521, 41522, 41523; not balanced as written (CPDFORMERROR)
O2 + 2-Oxoglutarate + L-arginyl-[ribosomal protein uL16] <=> CO2 + Succinate + (3R)-3-hydroxy-L-arginyl-[ribosomal protein uL16]
  41556, rxn51405; Rhea 41556, 41557, 41558, 41559; not balanced as written (CPDFORMERROR)
O2 + FADH2 + (3S)-3-amino-3-(3-chloro-4-hydroxyphenyl)propanoyl-[SgcC2 peptidyl-carrier protein] <=> H2O + FAD + H+ + (3S)-3-amino-3-(3-chloro-4,5-dihydroxyphenyl)propanoyl-[SgcC2 peptidyl-carrier protein]
  41560, rxn51406; Rhea 41560, 41561, 41562, 41563; not balanced as written (CPDFORMERROR)
NAD + LXA4 <=> NADH + H+ + 15-oxo-(5S,6R)-dihydroxy-(7E,9E,11Z,13E)-eicosatetraenoate
  41572, rxn51407; dG'0 6.4 +/- 0.3 kcal/mol (eQuilibrator); MetaCyc RXN-22263; Rhea 41572, 41573, 41574, 41575
H2O + 1-Alkenylglycerophosphocholine <=> H+ + Choline + 1-(1-Alkenyl)-sn-glycero-3-phosphate
  41588, rxn51408; Rhea 41588, 41589, 41590, 41591